A drug group

The drug group described above: Somatorelin
KEGG drug group DG01168

[Members]
D08523  Somatorelin (INN)
D03326  Somatorelin acetate (JAN)

[Comment]
ATC code: V04CD05
